4-Bromophenylthiourea
KEGG compound C14644
Also called: N-p-Bromophenylthiourea

## Properties
  Formula: C7H7BrN2S
  Exact mass: 229.9513
  Mol weight: 231.12

## Cross-references
  CAS: 2646-30-2
  PubChem: 17395644
  NIKKAJI: J49.092J
